Reaction: Chorismate <-> Isochorismate (SABIO-RK)

Arabidopsis thaliana: isochorismate synthase (EC 5.4.4.2).
  - Chorismate => Isochorismate; rate law Michaelis-Menten; recombinant; pH 7.7, 30 °C; kcat 0.645 s^-1, concentration(Chorismate) 2e-05 to 0.0015 M, Km(Chorismate) 4.15e-05 M, concentration(unknown compound) 0.01 mg/ml, Vmax 1.083e+05 M^-1 s^-1
Catharanthus roseus: isochorismate synthase (EC 5.4.4.2), Q9ZPC0. Source: Purification and cDNA cloning of isochorismate synthase from elicited cell cultures of Catharanthus roseus (PMID 9952467).
  - Chorismate => Isochorismate; tissue cell culture; cofactor Mg2+; rate law Michaelis-Menten; pH 7.5, 30 °C; Km(Chorismate) 0.000558 ± 5e-06 M, concentration(Chorismate) 0 to 0.002 M, concentration(Mg2+) 0.01 M
  - Chorismate => Isochorismate; tissue cell culture; cofactor Mg2+; rate law Michaelis-Menten; pH 7.5, 30 °C; concentration(Mg2+) 0.01 M, Km(Chorismate) 0.000319 ± 4.1e-05 M, concentration(Chorismate) 0 to 0.002 M
  - Chorismate => Isochorismate; tissue cell culture; cofactor Mg2+; rate law Michaelis-Menten; pH 7.5, 30 °C; Km(Mg2+) 0.00127 ± 0.00036 M, concentration(Chorismate) 0.002 M, concentration(Mg2+) 0 to 0.01 M
  - Chorismate => Isochorismate; tissue cell culture; cofactor Mg2+; rate law Michaelis-Menten; pH 7.5, 30 °C; concentration(Mg2+) 0 to 0.01 M, concentration(Chorismate) 0.002 M, Km(Mg2+) 0.00163 ± 0.00012 M
Escherichia coli: isochorismate synthase (EC 5.4.4.2), entC (P0AEJ2). Source: Direct detection and kinetic analysis of covalent intermediate formation in the 4-amino-4-deoxychorismate synthase catalyzed reaction (PMID 16605270).
  - Chorismate => Isochorismate
  values for mutant A213K, pH 7.8, 25.0 °C: Km(Chorismate) 4.6e-06 M, kcat(Chorismate) 0.5233 s^-1
Escherichia coli: isochorismate synthase (EC 5.4.4.2), entC (P0AEJ2). Source: Overexpression, purification, and characterization of isochorismate synthase (EntC), the first enzyme involved in the biosynthesis of enterobactin from chorismate (PMID 2139795).
  - Chorismate => Isochorismate; cofactor Mg2+; recombinant; pH 7.8, 37 °C; kcat 2.883 s^-1, Km(Chorismate) 1.4e-05 M, Keq 0.56, concentration(unknown compound) 1e-07 M, concentration(Mg2+) 0.01 M, Vmax/Km(Chorismate) 2e+05 M^-1 s^-1, Keq 0.66
  - Isochorismate => Chorismate; cofactor Mg2+; recombinant; pH 7.8, 37 °C; concentration(Mg2+) 0.01 M, concentration(unknown compound) 7.6e-08 M, Km(Isochorismate) 5e-06 M, kcat 1.8 s^-1
Escherichia coli: isochorismate synthase (EC 5.4.4.2), menF (P38051). Source: Menaquinone (vitamin K2) biosynthesis: overexpression, purification, and characterization of a new isochorismate synthase from Escherichia coli (PMID 9150206).
  - Chorismate => Isochorismate; cofactor Mg2+; rate law Michaelis-Menten; recombinant; pH 7.9, 37 °C; concentration(Mg2+) 0.001 M, concentration(Chorismate) 0 to 0.00112 M, concentration(unknown compound) 0.001 to 0.002 mg/ml, Km(Chorismate) 0.000195 ± 2.3e-05 M, kcat 1.333 s^-1
  - Chorismate => Isochorismate; activated by 2-Mercaptoethanol; cofactor Mg2+; rate law Michaelis-Menten; recombinant; pH 7.9, 37 °C; concentration(Chorismate) 0.00112 M, concentration(Mg2+) 0.001 M, concentration(2-Mercaptoethanol) 0.03 M, kcat 2.933 s^-1, concentration(unknown compound) 0.001 to 0.002 mg/ml
  - Chorismate => Isochorismate; inhibited by N-Ethylmaleimide; cofactor Mg2+; concentration(Mg2+) 0.001 M, concentration(N-Ethylmaleimide) 0 to 0.0001 M, IC50(N-Ethylmaleimide) 1e-05 M, concentration(Chorismate) 0.00112 M